Reaction: BAER-MONOMER (MNXM491709) + PHOSPHO-BAES (MNXM680513) = BAES-MONOMER (MNXM491710) + PHOSPHO-BAER (MNXM680512)
Not balanced or not checked.

The same reaction in each source database:
- ModelSEED: BAER-MONOMER + PHOSPHO-BAES = BAES-MONOMER + PHOSPHO-BAER

Names: BAER-RXN.c

Source identifiers: ModelSEED rxn27729
MetaNetX MNXR178112
